Olfr547 (MGI:MGI:3030381)
GO-CAM causal activity model. Organism: Mus musculus.

Annotated activities:
- Or52b4 acts causally upstream of or within G protein-coupled receptor signaling pathway [PMID 14611657]
- Or52b4 acts causally upstream of or within sensory perception of smell [PMID 14611657]
- Or52b4 has olfactory receptor activity [PMID 14611657]
Other statements:
- Or52b4 (located in membrane) [PMID 14611657]